Reaction: beta-maltose = alpha-maltose
Mass and charge balanced.

The same reaction in each source database:
- KEGG: alpha-Maltose <=> beta-Maltose
- MetaCyc: alpha-maltose <=> beta-maltose
- Rhea: alpha-maltose = beta-maltose

Names: maltose 1-epimerase; maltose epimerase; aldose 1-epimerase
EC numbers: 5.1.3.21 (maltose epimerase); 5.1.3.3 (aldose 1-epimerase)
Source identifiers: KEGG R07319, MetaCyc 5.1.3.21-RXN, Rhea 21228
MetaNetX MNXR192212
